# 5-amino-6-(5-phosphoribosylamino)uracil reductase
EC 1.1.1.193
Class: Oxidoreductases > Acting on the CH-OH group of donors > With NAD+ or NADP+ as acceptor
Systematic name: 5-amino-6-(5-phospho-D-ribitylamino)uracil:NADP+ 1'-oxidoreductase
Also called: aminodioxyphosphoribosylaminopyrimidine reductase

Reaction:
5-amino-6-(5-phospho-D-ribitylamino)uracil + NADP+ = 5-amino-6-(5-phospho-D-ribosylamino)uracil + NADPH + H+

Reactions in KEGG:
5-Amino-6-(5'-phospho-D-ribitylamino)uracil + NADP+ <=> 5-Amino-6-(5'-phosphoribosylamino)uracil + NADPH + H+ (R03458)

Substrates:
5-amino-6-(5-phospho-D-ribitylamino)uracil; NADP+

Products:
5-amino-6-(5-phospho-D-ribosylamino)uracil; NADPH; H+

Pathways:
Riboflavin metabolism (map00740)
Metabolic pathways (map01100)
Biosynthesis of secondary metabolites (map01110)

Orthologs:
5-amino-6-(5-phosphoribosylamino)uracil reductase (ribD2, K00082)
diaminohydroxyphosphoribosylaminopyrimidine deaminase / 5-amino-6-(5-phosphoribosylamino)uracil reductase (ribD, K11752): Arabidopsis PHS1, PyrD; E. coli ribD

History:
EC 1.1.1.193 created 1984, modified 2011
